Pathway figure: Gene Mutations in Cushing's Syndrome
Paper: Gene Mutations in Cushing's Syndrome. Utkarsh Ojha, et al. Mol Syndromol. 2023 Jan;13(6):459-470. PMC9843556, F2
Text mining of the figure suggests these Homo sapiens genes: EGFR, CBL, POMC, MAPK1, MAPK3, FOS, FOSB, JUN, JUNB, JUND, FOSL1, FOSL2

Caption: In the corticotrophinoma cell, EGF binds to its receptor which leads to a series of auto-phosphorylation and intracellular signalling cascade. c-Cbl, a ubiquitin-protein ligase is recruited and ubiquitinates the EGFR, marking it for endocytosis and eventual degradation (bottom-left arrow). However, the USP8 mutated protein (USP8-C40) deubiquitinates EGFR and promotes its recycling to the cell surface. Here, EGFR stimulates intracellular signalling via the ERK1/2 pathway which phosphorylates transcription factors responsible for POMC transcription and ACTH synthesis.
